TOR1
Saccharomyces cerevisiae S288C, Gene Ontology annotations (SGD)

Regulator gene: S000003827, phosphatidylinositol kinase-related protein kinase TOR1

Targets (3):
- YPK3 (S000000232), putative protein kinase YPK3: target of protein serine/threonine kinase activity, direct assay, PMID 26582391
- STM1 (P39015), Stm1p: target of protein serine/threonine kinase activity, direct assay, during or as part of cellular response to nutrient, PMID 36691768
- SER3 (S000000883), phosphoglycerate dehydrogenase SER3: target of protein serine/threonine kinase activity, direct assay, PMID 38127619
